Polyisoprenoid Biosynthesis in Acetobacter fabarum
Subsystem of Ankrah2021 - Genome scale metabolic model of Drosophila gut microbe Acetobacter fabarum (BioModels MODEL2002040002), a genome-scale metabolic model of Acetobacter fabarum. It holds 2 reactions and 2 genes.

- Farnesyl diphosphate + 8 Isopentenyl diphosphate => 8 Diphosphate + Undecaprenyl diphosphate in the cytoplasm. Undecaprenyl diphosphate synthase (EC 2.5.1.31), encoded by HK20_09765.
- H2O + Undecaprenyl diphosphate => H+ + Phosphate + Undecaprenyl phosphate in the cytoplasm. Undecaprenyl-diphosphatase (EC 3.6.1.27), encoded by HK20_01130.